Organism: Arabidopsis thaliana
Source: AraCyc PMN 17

Steps:
1. L-tyrosine => 4-coumarate + ammonium (EC 4.3.1.23, 4.3.1.25)
   no enzyme is linked to this step in the database
2. 4-coumarate + dioxygen + FADH2 => trans-caffeate + H2O + FAD + H+ (EC 1.14.14.9)
   no enzyme is linked to this step in the database
3. L-tyrosine + dioxygen + FADH2 => L-dopa + H2O + FAD + H+ (EC 1.14.14.9)
   no enzyme is linked to this step in the database
4. L-dopa => trans-caffeate + ammonium (EC 4.3.1.23, 4.3.1.25)
   no enzyme is linked to this step in the database
5. trans-caffeate + coenzyme A + ATP => (E)-caffeoyl-CoA + AMP + pyrophosphate (EC 6.2.1.12)
   enzyme: caffeate coenzyme A ligase, encoded by 4CL1 (AT1G51680), 4CL2 (AT3G21240); evidence: PMID 10417722. Note: 4-coumarate coenzyme A ligase is encoded by a gene family of three members, 4CL1, 4CL2 and 4CL3. The 4CL1, 4CL2 and 4CL3 proteins were expressed in E. coli where they were shown to have different substrate specificities. 4CL1 has higher substrate specificity for 4-coumarate and caffeate than ferulate. 4CL2 has higher specificity for caffeate than coumarate, and ferulate is not a substrate of 4CL2. 4CL3 has higher specificity for 4-coumarate than caffeate and ferulate. All three proteins are also able to convert cinnamate, albeit with low efficiency, and none would convert sinapate.
   follows step 2
6. S-adenosyl-L-methionine + (E)-caffeoyl-CoA => H+ + feruloyl-CoA + S-adenosyl-L-homocysteine (EC 2.1.1.104)
   enzyme: caffeoyl-CoA O-methyltransferase, encoded by CCoAOMT1 (AT4G34050), AT3G62000, AT1G24735, AT3G61990, AT1G67980
   enzyme: caffeoyl-CoA O-methyltransferase, encoded by AT4G26220; evidence: PMID 23416302, 23644174. Note: The CCoAOMT7 (AT4G26220) gene of Arabidopsis thaliana col belongs to a group of Mg2+-dependent low molecular weight (23–27 kDa) methyltransferases with a preference for caffeoyl coenzyme A esters known as CCoAOMTs. The gene was cloned and functionally expressed in Escherichia coli, and the recombinant protein was purified to homogeneity [PMID 23416302]. The purified protein was able to methylate trans-caffeoyl-CoA as expected, but was much more active with luteolin (3-fold) and quercetin (2-fold). The enzyme was also active with the flavanone (2S)-eriodictyol (at half the activity with trans-caffeoyl-CoA). Rather unusally, the enzyme could methylate this substrate at either the 3' or 4' positions,forming homoeriodictyol and (2S)-hesperetin, respectively [PMID 23416302]. The was used as part of an engineered pathway for the production of scopoletin [PMID 23644174]. The recombinant E. coli strain was able to produce 6.6 mg/L scopoletin in 60 h when 1 mM trans-caffeate was fed, indicating that the enzyme is functional in vivo and can utilize the Escherichia coli endogenous S-adenosyl-L-methionine as the methyl donor.
   enzyme: caffeoyl-CoA O-methyltransferase, encoded by AT1G67990; evidence: PMID 19077165. Note: At1G67990 was expressed in E. coli, purified and analyzed for enzyme activity [PMID 19077165]. The recombinant enzyme was found to catalyze the methylation of caffeoyl-CoA, trihydroxyferuloyl spermidine and tricaffeoyl spermidine. Mono- and di-methylated intermediates were identified, in addition to the tri-methylated products. It is noteworthy that although in vitro enzyme assays detected At1G67990 activity with tricaffeoyl spermidine, there may be other unknown methyltransferases involved in the O-methylation of tricaffeoyl spermidine in vivo. This was indicated in At1G67990 RNAi silenced mutants, where trihydroxyferuloyl spermidine was increasingly accumulated, but no accumulation of tricaffeoyl spermidine was found [PMID 19077165].
7. feruloyl-CoA + 2-oxoglutarate + dioxygen => trans-6-hydroxyferuloyl-CoA + succinate + CO2 (EC 1.14.11.61)
   enzyme: feruloyl-CoA 6'-hydroxylase, encoded by AT3G13610
   enzyme: feruloyl-CoA 6-hydroxylase, encoded by AT5G12270, AT4G23340, AT1G55290
8. trans-6-hydroxyferuloyl-CoA => scopoletin + coenzyme A (spontaneous)
9. (E)-caffeoyl-CoA + 2-oxoglutarate + dioxygen => 2,4,6-trihydroxycinnamoyl-CoA + succinate + CO2 (EC 1.14.11)
   no enzyme is linked to this step in the database
   follows step 5
10. 2,4,6-trihydroxycinnamoyl-CoA => esculetin + coenzyme A (spontaneous)
11. 4-coumarate + coenzyme A + ATP => (E)-4-coumaroyl-CoA + AMP + pyrophosphate (EC 6.2.1.12)
   enzyme: 4-coumarate--CoA ligase, encoded by OPCL1 (AT1G20510), AT3G48990, AT1G20480, AT1G20500, AT5G38120, AT1G20490
   enzyme: 4-coumarate coenzyme A ligase, encoded by 4CL1 (AT1G51680); evidence: PMID 10417722. Note: 4-coumarate coenzyme A ligase is encoded by a gene family of three members, 4CL1, 4CL2 and 4CL3. The 4CL1, 4CL2 and 4CL3 proteins were expressed in E. coli where they were shown to have different substrate specificities. 4CL1 has higher substrate specificity for 4-coumarate and caffeate than ferulate. 4CL2 has higher specificity for caffeate than coumarate, and ferulate is not a substrate of 4CL2. 4CL3 has higher specificity for 4-coumarate than caffeate and ferulate. All three proteins are also able to convert cinnamate, albeit with low efficiency, and none would convert sinapate.
   enzyme: 4-coumarate-CoA ligase, encoded by 4CL1 (AT1G51680), 4CL3 (AT1G65060), 4CL2 (AT3G21240); evidence: PMID 10417722. Note: 4-coumarate coenzyme A ligase is encoded by a gene family of three members, 4CL1, 4CL2 and 4CL3. The 4CL1, 4CL2 and 4CL3 proteins were expressed in E. coli where they were shown to have different substrate specificities. 4CL1 has higher substrate specificity for 4-coumarate and caffeate than ferulate. 4CL2 has higher specificity for caffeate than coumarate, and ferulate is not a substrate of 4CL2. 4CL3 has higher specificity for 4-coumarate than caffeate and ferulate. All three proteins are also able to convert cinnamate, albeit with low efficiency, and none would convert sinapate.
   enzyme: 4-coumarate--CoA ligase-like 1, encoded by ACOS5 (AT1G62940); evidence: PMID 19218397. Note: ACOS5 (AT1G62940) is an acyl-CoA synthase and is preferentially expressed in the flowers. It is proposed to be involved in sporopollenin monomer biosynthesis. ACOS5 mutant produced no pollen in mature anthers. Pollen wall formation was severely compromised with an apparently lack of sporopollenin. In vitro enzyme assay of the recombinant protein indicated broad substrate specificity for medium- to long-chain fatty acids, with a preference for substituted fatty acids carrying a hydroxyl group at position C8 to C16 [PMID 19218397].
   follows step 1
12. (E)-4-coumaroyl-CoA + 2-oxoglutarate + dioxygen => 2,4-dihydroxycinnamoyl-CoA + succinate + CO2 (EC 1.14.11.62)
   no enzyme is linked to this step in the database
13. 2,4-dihydroxycinnamoyl-CoA => umbelliferone + coenzyme A (spontaneous)

Genes (29): 4CL1, 4CL2, CCoAOMT1, AT3G62000, AT4G26220, AT1G24735, OMTF3, TSM1, CCOAMT, AT3G13610, AT5G12270, AT4G23340, AT1G55290, OPCL1, AAE3, AT1G20480, AT1G20500, 4CL8, ACOS5, AT1G20490, 4CL3, AT1G21530, AT1G76290, AT2G17650, AAE2, AT5G16340, AAE5, AT1G21540, AT1G75960

Pathway name: coumarins biosynthesis (engineered)

Identifier: PWY-7398
Pathway class: Coumarin Biosynthesis
References: PMID 23644174, 25927349, 21320631, 17204442, 22168819, 22475509, 18547395

Summary:
General Background Coumarins are a major group of plant natural products derived from the phenylpropanoid pathway. At least 1000 natural occurring coumarins, among them about 300 simple coumarins, have been found in many families of higher plants. Coumarins and their derivatives are used in many therapeutic applications including anti-bacterial agents, anti-inflammation, central nervous system stimulants, and anti-coagulants. Synthetic derivatives of 4-hydroxycoumarin such as warfarin, phenprocoumon, and acenocoumarol are among the most widely prescribed anticoagulant pharmaceuticals for the prevention and treatment of thrombosis and embolism. In addition, coumarins may have therapeutic roles in the treatment of cancers and AIDS [PMID 15579072, 17497014, 16570501, 18991629]. About This Pathway This pathway provides the de novo biosynthesis in Escherichia coli of the simple coumarins scopoletin, umbelliferone, and esculetin by connecting the coumarin formation reactions with the bacterial primary metabolism. In plants coumarins are derived from L-phenylalanine (see phenylpropanoid biosynthesis, initial reactions). In that pathway, 4-coumarate is formed from L-phenylalanine in two steps, catalyzed by EC 4.3.1.25, phenylalanine/tyrosine ammonia-lyase and EC 1.14.13.11, trans-cinnamate 4-monooxygenase, which is a cytochorme P-450 hydroxylase. Since the functional expression of plant P-450 enzymes is always difficult in bacterial systems due to their requirement for anchorage on endoplasmic reticulum and redox partners, this engineered pathway (described in [PMID 21320631]) starts with the enzyme EC 4.3.1.23, tyrosine ammonia-lyase, which converts L-tyrosine to 4-coumarate in a single step. The enzyme that was selected for this pathway is from the red yeast Rhodotorula glutinis, since it has a high activity with L-tyrosine [PMID 17204442]. The addition of the plant enzymes EC 6.2.1.12, 4-coumarate—CoA ligase and 4-coumaroyl 2'-hydroxylase enable the synthesis of umbelliferone [PMID 22168819]. The synthesis of scopoletin and esculetin involves a second challenge regarding the formation of the intermediate trans-caffeoyl-CoA. In plants, trans-caffeoyl-CoA is produced from 4-coumarate by two enzymes, one of which, EC 1.14.13.36, 5-O-(4-coumaroyl)-D-quinate 3′-monooxygenase, is another P-450 enzyme (see phenylpropanoid biosynthesis). To bypass that enzyme, this pathway utilizes the bacterial enzyme EC 1.14.14.9, 4-hydroxyphenylacetate 3-monooxygenase (encoded in Escherichia coli W by the hpaB gene) that can catalyze the hydroxylation of 4-coumarate to trans-caffeate [PMID 22475509], which is converted to trans-caffeoyl-CoA by the plant enzyme EC 6.2.1.12, 4-coumarate—CoA ligase. Once trans-caffeoyl-CoA is formed, esculetin can be produced by including the plant enzyme feruloyl-CoA 6'-hydroxylase [PMID 25927349], and scopoletin is produced by adding the plant enzyme EC 2.1.1.104, caffeoyl-CoA O-methyltransferase [PMID 18547395]. It should be notes that the final conversion in each case involves a trans-cis isomerization followed by a subsequent lactonization to close the side chain. The exact mechanism is unknown, and while no enzyme has been identified, the reaction is likely to proceed spontaneously.
